5-(4-chlorophenyl)-N-cyclohexyl-4-methyl-2-oxothiazolidine-3 carboxamide
Homo sapiens, Comparative Toxicogenomics Database, MeSH C583328

Effects on cell and tissue processes:
- 5-(4-chlorophenyl)-N-cyclohexyl-4-methyl-2-oxothiazolidine-3 carboxamide affects cell population proliferation, in Prostate, Cell Line, Tumor (PMID 23436777)
- 5-(4-chlorophenyl)-N-cyclohexyl-4-methyl-2-oxothiazolidine-3 carboxamide results in decreased cell population proliferation, in MCF-7 Cells (PMID 23436777)
- 5-(4-chlorophenyl)-N-cyclohexyl-4-methyl-2-oxothiazolidine-3 carboxamide results in decreased cell population proliferation, in Breast, Cell Line, Tumor (PMID 23436777)
